Curated chemical-gene interactions, Comparative Toxicogenomics Database
Organism: Rattus norvegicus

Interactions in context:
- IL1B protein inhibits the reaction [Glucose results in increased abundance of the compound] (PMID 11801247)
- [XDH protein co-treated with Hypoxanthine] inhibits the reaction [Glucosamine results in increased abundance of the compound] (PMID 11801247)
- [XDH protein co-treated with Hypoxanthine] inhibits the reaction [Glucose results in increased abundance of the compound] (PMID 11801247)

Effects on cell and tissue processes:
- [Dexamethasone affects proteoglycan metabolic process] which results in decreased abundance of the compound, in Fetus, Femur, Growth Plate, Extracellular Matrix, Chondrocytes (PMID 35148621)

Compound: Proteoglycans (MeSH D011509)
